EC 3.1.3.B13: sn-2-glycerol-3-phosphate phosphatase (BRENDA)

Protein in Arabidopsis thaliana: GPAT6 (O80437), GPAT4 (Q9LMM0) [Yang 2010]
Substrates and products in Arabidopsis thaliana: 2-((9Z)-17-carboxyheptadec-9-enoyl)-sn-glycerol 3-phosphate + H2O -> 2-((9Z)-17-carboxyheptadec-9-enoyl)-sn-glycerol + phosphate (((9Z)-17-carboxyheptadec-9-enoyl)-sn-glycerol 3-phosphate = C18:1 DCA-LPA) [Yang 2010]; 2-(15-carboxypentadecanoyl)-sn-glycerol 3-phosphate + H2O -> 2-(15-carboxypentadecanoyl)-sn-glycerol + phosphate ((15-carboxypentadecanoyl)-sn-glycerol 3-phosphate = C16:0 DCA-LPA) [Yang 2010]
Metals and ions in Arabidopsis thaliana: Mg2+ (necessary for phosphatase activity) [Yang 2010]
Function in Arabidopsis thaliana: physiological function (The enzyme is involved in cutin biosynthesis in plants. The enzyme is bifunctional and has an additional acyltransferase activity.) [Yang 2010]
Localisation in Arabidopsis thaliana: membrane (modeling data indicate) [Yang 2010]
Names used in Arabidopsis thaliana: GPAT4 (additional acyltransferase activity) [Yang 2010]; GPAT6 (additional acyltransferase activity) [Yang 2010]

Protein in Brassica napus: studied in [Chen 2014]
Substrates and products in Brassica napus: enzyme exhibits sn-2 acyltransferase and phosphatase activities with dicarboxylic acid-CoA as acyl donor. When non-substituted acyl-CoA is used as acyl donor, the rate of acylation is considerably lower and phosphatase activity is not manifested [Chen 2014]
Function in Brassica napus: physiological function (enzyme exhibits sn-2 acyltransferase and phosphatase activities with dicarboxylic acid-CoA as acyl donor. When non-substituted acyl-CoA is used as acyl donor, the rate of acylation is considerably lower and phosphatase activity is not manifested. RNA interference-mediated down-regulation of all isoform GPAT4 homologues under the control of the napin promoter causes abnormal development of several reproductive organs and reduced seed set. Both pollen grains and developing embryo sacs are affected. The gpat4 mature embryos show decreased cutin content and altered monomer composition, the defect further affects the oil body morphology, oil content, and fatty acid composition in gpat4 seeds) [Chen 2014]
Localisation in Brassica napus: endoplasmic reticulum [Chen 2014]
Names used in Brassica napus: GPAT4 [Chen 2014]

Protein in Brassica napus DH12075: studied in [Chen 2014]
Substrates and products in Brassica napus DH12075: enzyme exhibits sn-2 acyltransferase and phosphatase activities with dicarboxylic acid-CoA as acyl donor. When non-substituted acyl-CoA is used as acyl donor, the rate of acylation is considerably lower and phosphatase activity is not manifested [Chen 2014]

References:
[Yang 2010] Yang, W.; Pollard, M.; Li-Beisson, Y.; Beisson, F.; Feig, M.; Ohlrogge, J. A distinct type of glycerol-3-phosphate acyltransferase with sn-2 preference and phosphatase activity producing 2-monoacylglycerol (2010), Proc. Natl. Acad. Sci. USA, 107, 12040-12045.
[Chen 2014] Chen, X.; Chen, G.; Truksa, M.; Snyder, C.L.; Shah, S.; Weselake, R.J. Glycerol-3-phosphate acyltransferase 4 is essential for the normal development of reproductive organs and the embryo in Brassica napus (2014), J. Exp. Bot., 65, 4201-4215.